# dehydratase
KEGG ortholog K14627
Symbol: actVI3
EC: 4.2.1.-

Reactions catalysed
* (S)-Hemiketal <=> (S)-DNPA + H2O (R09308)

Pathways
* Biosynthesis of type II polyketide products (map01057)
* Metabolic pathways (map01100)
* Biosynthesis of secondary metabolites (map01110)

Modules
* Dihydrokalafungin biosynthesis, octaketide => dihydrokalafungin (M00779)

Functional classification
* KEGG Orthology (KO) > Brite Hierarchies > Protein families: metabolism > Polyketide biosynthesis proteins
* Polyketide biosynthesis proteins > Polyketide tailoring proteins > Others

References
* Fernandez-Moreno MA et al. DNA sequence and functions of the actVI region of the actinorhodin biosynthetic gene cluster of Streptomyces coelicolor A3(2). J Biol Chem 269:24854-63 (1994) PMID:7929165
